# STRASSER_ELF1_23_DN

Organism: Arabidopsis thaliana
Source: PlantGSEA

Down-regulated in elf1_23 (Table S3 PubmedID:19187043)

Plants regulate their time to flowering by gathering information from the environment. Photoperiod and temperature are among the most important environmental variables. Sub-optimal, but not near-freezing, temperatures regulate flowering through the thermosensory pathway, which overlaps with the autonomous pathway. Here we show that ambient temperature regulates flowering by two genetically distinguishable pathways, one requiring TFL1 and another requiring ELF3. The delay in flowering time observed at lower temperatures was partially suppressed in single elf3 and tfl1 mutants, whereas double elf3 tfl1 mutants were insensitive to temperature. tfl1 mutations abolished the temperature response in cryptochrome mutants that are deficient in photoperiod perception, but not in phyB mutants, which have a constitutive photoperiodic response. In contrast to tfl1, elf3 mutations were able to suppress the temperature response in phyB mutants, but not in cryptochrome mutants. Gene expression profiles revealed that the tfl1 and elf3 effects are due to the activation of different sets of genes, and identified CCA1 and SOC1/AGL20 as being important cross-talk points. Finally, genome-wide gene expression analysis strongly suggests a general and complementary role for ELF3 and TFL1 in temperature signalling

Genes (53):
- SAT32 (interferon-related developmental regulator family protein / IFRD protein family)
- AT2G23700 (Itga6 (Protein of unknown function, DUF547))
- EBS3 (Alg9-like mannosyltransferase family)
- AT2G41590 (Ta11-like non-LTR retrotransposon)
- AT4G22050 (Eukaryotic aspartyl protease family protein)
- AT2G29260 (NAD(P)-binding Rossmann-fold superfamily protein)
- dNK (P-loop containing nucleoside triphosphate hydrolases superfamily protein)
- AT4G03340 (Core-2/I-branching beta-1,6-N-acetylglucosaminyltransferase family protein)
- AT3G13560 (O-Glycosyl hydrolases family 17 protein)
- AT2G22230 (Thioesterase superfamily protein)
- scpl35 (serine carboxypeptidase-like 35)
- PAB2 (poly(A) binding protein 2)
- BRS1 (alpha/beta-Hydrolases superfamily protein)
- AT1G16350 (Aldolase-type TIM barrel family protein)
- PYRD (pyrimidine d)
- NAGK (N-acetyl-l-glutamate kinase)
- ERL2 (ERECTA-like 2)
- AT5G26270 (uncharacterized protein)
- AT3G02820 (zinc knuckle (CCHC-type) family protein)
- AT5G20060 (alpha/beta-Hydrolases superfamily protein)
- MS3 (methionine synthase 3)
- AT5G59660 (Leucine-rich repeat protein kinase family protein)
- AT3G57830 (Leucine-rich repeat protein kinase family protein)
- AGD2
- AT4G18670 (Leucine-rich repeat (LRR) family protein)
- AT2G15690 (Tetratricopeptide repeat (TPR)-like superfamily protein)
- AT2G35790 (uncharacterized protein)
- COBL7 (COBRA-like protein-7 precursor)
- HMGA (high mobility group A)
- AT1G24290 (AAA-type ATPase family protein)
- E13L3 (glucan endo-1,3-beta-glucosidase-like protein 3)
- AT5G39220 (alpha/beta-Hydrolases superfamily protein)
- NOXY38 (tetratricopeptide repeat (TPR)-containing protein)
- AT3G53560 (Tetratricopeptide repeat (TPR)-like superfamily protein)
- AT5MAT (HXXXD-type acyl-transferase family protein)
- YAB3 (Plant-specific transcription factor YABBY family protein)
- BSM (Mitochondrial transcription termination factor family protein)
- BGLU19 (beta glucosidase 19)
- AT1G14810 (semialdehyde dehydrogenase family protein)
- PDE340 (P-loop containing nucleoside triphosphate hydrolases superfamily protein)
- AT4G12540 (uncharacterized protein)
- AT4G03120 (C2H2 and C2HC zinc fingers superfamily protein)
- YUC4 (Flavin-binding monooxygenase family protein)
- DELTA-VPE (delta vacuolar processing enzyme)
- AT4G28080 (Tetratricopeptide repeat (TPR)-like superfamily protein)
- MYB3R-4 (myb domain protein 3r-4)
- AT3G62060 (Pectinacetylesterase family protein)
- ACT11 (actin-11)
- AT2G15000 (caspase-6 protein)
- AT5G44500 (Small nuclear ribonucleoprotein family protein)
- FXG1 (alpha-fucosidase 1)
- NRPD1B (nuclear RNA polymerase D1B)
- WPP1 (WPP domain protein 1)

Authors: Liming Lai and Xijin Ge
Collection: Literature
